Automatic matches of the figure's words to Homo sapiens gene names (unchecked): LYN, FYN, BLK, BIK, BLNK, BTK, GRB2, SYK

Caption: Proximal B-cell receptor-mediated signalling pathways. After binding to antigen, the immunoglobulin (Ig)α and Igβ cytoplasmic tails are phosphorylated on the immunoreceptor tyrosine-based activation motif (ITAM) tyrosines by Src-family tyrosine kinases (SFTKs) and/or Syk. Syk then binds to the Igα ITAM, and the B-cell linker protein (BLNK) binds to tyrosine 204 of Igα. This activates multiple signalling pathways, including: Btk, which activates phospholipase C (PLC)γ2 and leads to calcium flux (blue) and protein kinase C (PKC) activation (green); Grb2, which activates the Ras/Raf/mitogen-activated protein kinase (MEK) extracellular signal-regulated kinase (ERK) pathway (green); and Vav, which activates the Rac/Rho/Cdc42 pathway and results both in cytoskeletal rearrangement (maroon) and c-Jun N-terminal protein kinase (JNK) activation (green). The SFTKs themselves activate nuclear factor-κB (NF-κB) (green).
Paper: B-cell antigen-receptor signalling in lymphocyte development. Leo D Wang, et al. Immunology. 2003 Dec;110(4):411-420. PMC1783068, F1
Pathway figure: Proximal B-cell receptor-mediated signalling pathways
